Leinamycin
KEGG compound C15677

[Properties]
* Formula: C22H26N2O6S3
* Exact mass: 510.0953
* Mol weight: 510.65
* Sequence: 0 Ala  1 Cys  2 Mad  3 Man  4 Mad  5 Mte  6 Man  7 Man
* Type: PKNRP
* Organism: Streptomyces atroolivaceus
* Gene: 0 lnmQ [UP:Q8GGN5] lnmP [UP:Q8GGN6]; 1-2 lnmI [UP:Q8GGP3]; 3-7 lnmJ [UP:Q8GGP2]

[Cross-references]
* CAS: 120500-15-4
* PubChem: 47205003
* ChEBI: 80015
* KNApSAcK: C00017555
* J-GLOBAL: J470.408H
